Pathophysiology of Cardiac Toxicity from Various Chemotherapeutics and Role of Preventative Therapies
Cancer Therapy-Related Cardiac Dysfunction and Heart Failure Part 1: Definitions, Pathophysiology, Risk Factors, and Imaging. Michelle W. Bloom, et al. Circ Heart Fail. ;9(1):e002661-e002661. PMC4709035, F1

Pathophysiology of Cardiac Toxicity from Various Chemotherapeutics and Role of Preventative Therapies. Alkylating agents inhibit DNA transcription, impairing protein synthesis. Human epidermal receptor 2 (HER2/ErbB)-targeted therapy inhibits the activation of HER2 resulting in the inhibition of a signal transduction pathway that ultimately impairs DNA transcription. Anthracyclines intercalate into DNA, impairing protein synthesis, generate reactive oxygen species (ROS) resulting in DNA damage as well as inhibit topoisomerase II-beta (Top2B), impairing DNA repair. Taxanes impair microtubule function needed for cell division. Vascular endothelial growth factor (VEGF)-inhibitors blocks the activation of kinases resulting in the downstream inhibition of angiogenesis. Dexrazoxane, an iron-chelating agent may decrease the formation of ROS through prevention of anthracycline-iron complex formation as well as inhibit the formation of Top2B–DNA cleavage complexes which impair DNA repair. Beta-blockers, statins, and angiotensin converting enzyme inhibitors (ACE-I), through anti-oxidant properties, may inhibit the production of ROS. ACE-I’s may decrease angiotensin-induced blockade of the neuregulin-1 (NRG-1)/ErbB pathway. Statins have also been shown to inhibit Top2B–mediated DNA damage. The various cellular effects of these chemotherapy agents may ultimate result in cardiovascular manifestations in the form of left ventricular dysfunction, heart failure, hypertension, and atherosclerosis.
